Action of nutritional supplements in the physiology of cancer cells
Impact of Nutritional Supplements and Antioxidants in the Treatment of Breast Cancer: A Systematic Review. Daniel Uribe-Ramírez, et al. Nutrients. 2026 May;18(9). PMC13165064, F2

Mechanism of action of nutritional supplements in the physiology of cancer cells. Intercellular effects (upper panel): Polyphenols trigger the activation of cytotoxic T lymphocytes and Natural Killer (NK) cells, as denoted by the circle encompassing these cell populations. Moreover, the microbiome, PUFAs, and kefir confer active protection by stimulating the immune response and reshaping the tumor microenvironment. In addition, melatonin, epigallocatechin gallate (EGCG), and myricetin potently restrict tumor neovascularization, while resveratrol inhibits the proliferation and metastasis of cancer cells. Intracellular effects (lower panel): Coenzyme Q and vitamins C and E neutralize reactive oxygen species (ROS) due to their intrinsic antioxidant capacity. Melatonin, resveratrol, and EGCG regulate the balance between pro-apoptotic (Bax, Bak, Cytc) and anti-apoptotic (Bcl-2) proteins. Silymarin reduces hepatic transaminases (AST, ALT). Furthermore, vitamin E and melatonin upregulate the expression of Fas/FasL and the TNF-related apoptosis-inducing ligand (TRAIL) by activating executioner caspases, such as Cas3. Selenium promotes apoptosis through the targeted generation of superoxide radicals. Polyphenols inhibit matrix metalloproteinases, and resveratrol downregulates Programmed Death Ligand 1 (PD-L1) expression. Resveratrol, quercetin, curcumin, and melatonin block the PI3K/Akt/mTOR pathway. Hesperidin disrupts tumor bioenergetics by inhibiting aromatase activity. Genistein competitively binds to estrogen receptors, dampening hormone-driven proliferative signaling. Sulforaphane and EGCG act as histone deacetylase (HDAC) and DNA methyltransferase (DNMT) inhibitors. Quercetin activates nuclear factor erythroid 2-related factor 2 (Nrf2), a master transcriptional regulator that upregulates endogenous antioxidant enzymes, including superoxide dismutase (SOD) and catalase. Genistein, kaempferol, and quercetin downregulate the expression of cyclins while upregulating cyclin-dependent kinase (CDK) inhibitors. Lycopene also acts as a cyclin inhibitor. Further information and abbreviations can be found in the text

Text mining of the figure suggests these Homo sapiens genes: BAX, APAF1, FADD, BID, FAS, CAT, MTOR, PDK1
